Caption: Potential metabonomic targets for bioactive food components during glucose metabolism in cancer cells. Cancer cells metabolize glucose and glutamine more than normal cells to support the de novo biosynthesis of nucleotides and energy required for the high rate of cell proliferation. Tumor-specific PKM2 determines the ratio of glucose metabolism between glycolysis and PPP, whereas GLUT1 and TK play critical roles in energy production in neoplastic cells via the TCA cycle and glutaminolysis, respectively. Each of these pathways is modulated by specific bioactive food components (see text). BFCs: bioactive food components; PKM2: pyruvate kinase M2 isoform; PPP: pentose phosphate pathway; TK: tyrosine kinase; GLUT1: glucose transporter 1; TCA: tricarboxylic acid.
Paper: Bioactive Food Components and Cancer-Specific Metabonomic Profiles. Young S. Kim, et al. J Biomed Biotechnol. 2011;2011:721213. PMC2989380, F1
Pathway figure: Potential metabonomic targets for bioactive food components during glucose metabolism in cancer cells
